Col18a1 (MGI:MGI:88451)
GO-CAM causal activity model. Organism: Mus musculus.

Annotated activities:
- Col18a1 acts causally upstream of or within extracellular matrix organization (occurs in renal tubule) [PMID 15254016]
- Col18a1 acts causally upstream of or within endothelial cell morphogenesis (results in morphogenesis of blood vessel endothelial cell) [PMID 15188432]
- Col18a1 acts causally upstream of or within extracellular matrix organization (occurs in choroid plexus epithelium) [PMID 15254016]
- Col18a1 acts causally upstream of or within positive regulation of endothelial cell apoptotic process [PMID 15188432]
- Col18a1 acts causally upstream of or within positive regulation of cell migration [PMID 15188432]
- Col18a1 acts causally upstream of or within positive regulation of cell population proliferation [PMID 15188432]
- Col18a1 acts causally upstream of or within extracellular matrix organization (occurs in heart valve) [PMID 15254016]
- Col18a1 acts causally upstream of or within extracellular matrix organization (occurs in glomerular basement membrane of mature renal corpuscle) [PMID 15254016]
- Col18a1 acts causally upstream of or within angiogenesis [PMID 15188432]
Other statements:
- Col18a1 (located in basement membrane (part of blood vessel)) [PMID 15254016]
- Col18a1 (located in basement membrane (part of brain pia mater)) [PMID 15254016]
- Col18a1 (located in basement membrane (part of choroid plexus)) [PMID 15254016]
- Col18a1 (located in basement membrane (part of embryo)) [PMID 18757743]
- Col18a1 (located in basement membrane (part of skin)) [PMID 19651211]
- Col18a1 (located in basement membrane) [PMID 12588956]